Relations of Homo sapiens GSTM3 in KEGG, through Pathway Commons
These relations were computed from reaction records, so a cited paper may support only one of the underlying steps.

GSTM3 catalyses a step that follows the step catalysed by GLO1; HAGH.
GSTM3 catalyses a step that precedes the step catalysed by GLO1.